Organism: Streptomyces griseus subsp. griseus (strain JCM 4626 / CBS 651.72 / NBRC 13350 / KCC S-0626 / ISP 5235)

Sub-pathway: glycine from L-serine
Step 1 of 1: Serine hydroxymethyltransferase, gene glyA (SGR_2047), UniProt B1VZY7, EC 2.1.2.1
  (6R)-5,10-methylene-5,6,7,8-tetrahydrofolate + glycine + H2O = (6S)-5,6,7,8-tetrahydrofolate + L-serine [RHEA:15481]
  Cofactors: pyridoxal 5'-phosphate
  Location: Cytoplasm
  Function: Catalyzes the reversible interconversion of serine and glycine with tetrahydrofolate (THF) serving as the one-carbon carrier. This reaction serves as the major source of one-carbon groups required for the biosynthesis of purines, thymidylate, methionine, and other important biomolecules. Also exhibits THF-independent aldolase activity toward beta-hydroxyamino acids, producing glycine and aldehydes, via a retro-aldol mechanism.
  Evidence for the pathway: by sequence model

Pathway: glycine biosynthesis (amino-acid biosynthesis) in Streptomyces griseus subsp. griseus (strain JCM 4626 / CBS 651.72 / NBRC 13350 / KCC S-0626 / ISP 5235).
